Text mining of the figure suggests these Homo sapiens genes: NF2, FAT2, FAT3, FAT4, MST1, SAV1, MSN, LATS1, CDK7, VGLL4

Caption: Hippo signaling pathways in Drosophila and mammals. Multiple upstream signals act through the Hpo/MST1/2-Wts/Lats1/2 kinase cascade to control the subcellular localization and stability (for mammalian pathway only) of the pathway effectors Yki/Yap/Taz. When phosphorylation of Yki/Yap/Taz by the Hpo kinase cascade is compromised, these pathway effectors enter the nucleus and binds the transcription factors Sd/TEAD1-4 to regulate genes involved in cell growth, proliferation, survival, plasticity, and metabolism.
Paper: Hippo-Independent Regulation of Yki/Yap/Taz: A Non-canonical View. Yong Suk Cho, et al. Front Cell Dev Biol. 2021;9:658481. PMC8047194, F1
Pathway figure: Hippo signaling pathways in Drosophila and mammals
